iAM_Pv461: Intracellular source/sink
Organism: Plasmodium vivax Sal-1
7 reactions.
The model file names no subsystems; reactions are grouped by the subsystem or pathway that their identifiers have in BiGG, VMH, KEGG or MetaCyc, so a group may be only a fragment of its pathway.

Boundary reactions, cytosol, both ways: Tetrahydrobiopterin-4a-carbinolamine; 6,7-Dihydrobiopterin; Tetrahydrobiopterin; Nitric oxide; L-Citrulline; 1-deoxy-D-xylulose 5-phosphate.
Boundary reactions, chloroplast, both ways: Acetyl-CoA.